# ω-conotoxin CVID
Type: peptide

Targets:
1. Cav2.1 [Cacna1a] (channel blocker, antagonist; pIC50 4.2; rat; PMID 10938268)
2. Cav2.2 [Cacna1b] (channel blocker, antagonist; pIC50 10.2; rat; PMID 10938268)